XB-ART-3191. p120 catenin is required for morphogenetic movements involved in the formation of the eyes and the craniofacial skeleton in Xenopus. PMID:15292404
Organism: Xenopus laevis
Type: Gene Ontology causal activity model
Gene products: ctnnd1.L

Activities:
1. activity of ctnnd1.L [PMID 15292404]
   is causally upstream of or within cranial skeletal system development [PMID 15292404]